DTTP biosynthesis in Mycolicibacterium vanbaalenii (strain DSM 7251 / JCM 13017 / BCRC 16820 / KCTC 9966 / NRRL B-24157 / PYR-1) (Mycobacterium vanbaalenii)

Class: Pyrimidine metabolism

Member: Thymidylate synthase, gene thyA (Mvan_2380), UniProt A1T7P4, EC 2.1.1.45
  dUMP + (6R)-5,10-methylene-5,6,7,8-tetrahydrofolate = 7,8-dihydrofolate + dTMP [RHEA:12104]
  Location: Cytoplasm
  Function: Catalyzes the reductive methylation of 2'-deoxyuridine-5'-monophosphate (dUMP) to 2'-deoxythymidine-5'-monophosphate (dTMP) while utilizing 5,10-methylenetetrahydrofolate (mTHF) as the methyl donor and reductant in the reaction, yielding dihydrofolate (DHF) as a by-product. This enzymatic reaction provides an intracellular de novo source of dTMP, an essential precursor for DNA biosynthesis.
  Evidence for the pathway: by sequence model
Member: Flavin-dependent thymidylate synthase, gene thyX (Mvan_2386), UniProt A1T7Q0, EC 2.1.1.148
  dUMP + (6R)-5,10-methylene-5,6,7,8-tetrahydrofolate + NADPH + H(+) = dTMP + (6S)-5,6,7,8-tetrahydrofolate + NADP(+) [RHEA:29043]
  Cofactors: FAD
  Function: Catalyzes the reductive methylation of 2'-deoxyuridine-5'-monophosphate (dUMP) to 2'-deoxythymidine-5'-monophosphate (dTMP) while utilizing 5,10-methylenetetrahydrofolate (mTHF) as the methyl donor, and NADPH and FADH(2) as the reductant.
  Evidence for the pathway: by sequence model
